Data on one enzyme class from the literature (BRENDA)
Reaction: 6-oxo-1,4,5,6-tetrahydronicotinate + oxidized ferredoxin = 6-Hydroxynicotinate + reduced ferredoxin

Holcenberg, J.S.; Tsai, L. Nicotinic acid metabolism. IV. Ferredoxin-dependent reduction of 6-hydroxynicotinic acid to 6-oxo-1,4,5,6-tetrahydronicotinic acid (1969), J. Biol. Chem., 244, 1204-1211.
Organisms: Clostridium sp.
Substrates and products: 1,4,5,6-tetrahydro-6-oxonicotinate + oxidized ferredoxin <=> 6-hydroxynicotinate + reduced ferredoxin (oxidized methyl viologen is also substrate); 6-hydroxynicotinate + reduced ferredoxin <=> 6-oxo-1,4,5,6-tetrahydronicotinate + oxidized ferredoxin; 6-hydroxynicotinate + reduced methyl viologen <=> 6-oxo-1,4,5,6-tetrahydronicotinate + oxidized methyl viologen
Cofactors: CoA (crude enzyme fractions: pyruvate, ferredoxin, CoA and phosphate or arsenate required for maximal activity); Ferredoxin (reduced or oxidized, as electron carrier)
Activators (+): arsenate (crude enzyme fractions: pyruvate, ferredoxin, CoA and phosphate or arsenate required for maximal activity); phosphate (crude enzyme fractions: pyruvate, ferredoxin, CoA and phosphate or arsenate required for maximal activity); pyruvate (crude enzyme fractions: pyruvate, ferredoxin, CoA and phosphate or arsenate required for maximal activity)
KM: 0.016 mM for reduced ferredoxin; 0.3 mM for reduced methyl viologen
Specific activity: 1.9 µmol/min/mg
pH optimum: 6.5
pH range: 5.5-8.2 (pH 5.5: about 60% of activity maximum, pH 8.2: about 20% of activity maximum, rapid decline in activity below pH 5.6 may be partly due to destruction of ferredoxin in acid)
Temperature optimum: 25 °C (assay at)
Thermal stability: 5 °C (stable in liquid nitrogen, unstable in air)
Stability: cobinamide cyanide, 0.01 mM, accelerates loss of activity in air; ethylene glycol high concentrations stabilize; glycerol, concentrations above 30% stabilize; Na2S * 9 H2O stabilizes, maximal effect at 0.03%; stable to freezing and thawing
Storage: several months in liquid nitrogen and up to 50 h with argon
Oxidation stability: air, 5°C, 24 h, 50% loss of activity
Purification: partial

Kitts, C.L.; Lapointe, J.P.; Lam, V.T.; Ludwig, R.A. Elucidation of the complete Azorhizobium nicotinate catabolism pathway (1992), J. Bacteriol., 174, 7791-7797.
Organisms: Azorhizobium caulinodans
Natural substrates and products: 1,4,5,6-tetrahydro-6-oxonicotinate + oxidized ferredoxin -> 6-hydroxynicotinate + reduced ferredoxin
Substrates and products: 1,4,5,6-tetrahydro-6-oxonicotinate + oxidized ferredoxin -> 6-hydroxynicotinate + reduced ferredoxin (overview of nicotinate catabolism pathway)

Alhapel, A.; Darley, D.J.; Wagener, N.; Eckel, E.; Elsner, N.; Pierik, A.J. Molecular and functional analysis of nicotinate catabolism in Eubacterium barkeri (2006), Proc. Natl. Acad. Sci. USA, 103, 12341-12346.
Organisms: Eubacterium barkeri
Substrates and products: 6-hydroxynicotinate + reduced ferredoxin <=> 1,4,5,6-tetrahydro-6-oxonicotinate + oxidized ferredoxin
Metals and ions: Fe2+ (one (2Fe-2S)2+/1+ and two (4Fe-4S)2+/1+ clusters)
Specific activity: 350 µmol/min/mg (purified enzyme under strictly anaerobic conditions)
Subunits: homotetramer (SDS-PAGE)
Molecular weight: 53000 Da (gel filtration)
Purification: under strictly anaerobic conditions

Enzyme: EC 1.3.7.1: 6-hydroxynicotinate reductase.
Class: Oxidoreductases > Acting on the CH-CH group of donors > With an iron-sulfur protein as acceptor
Synonyms: 6-hydroxynicotinic reductase, 6-oxotetrahydronicotinate dehydrogenase, HNA reductase, reductase, 6-hydroxynicotinate
KEGG pathways: Microbial metabolism in diverse environments; Nicotinate and nicotinamide metabolism
MetaCyc pathways: nicotinate degradation III
Alhapel 2006, Protein: strain DSMZ 1223